CNTN4: pathway-derived functional interactions
Reactome functional interaction network. Organism: Homo sapiens.

- CNTN4 is acted on by [catalysis] GPLD1.